Organism: Homo sapiens

Regulation collected from pathway and interaction resources:
ITGB1 (Integrin beta-1) acts on [this gene product] [Adhesome, HPMR, Wang; PMID 15242759, 10944520]
ITGB3 (Integrin beta-3) acts on [this gene product] [Cellinker, Wang; PMID 16213489]
PIK3CA (Phosphatidylinositol 4,5-bisphosphate 3-kinase catalytic subunit alpha isoform) activates [this gene product] [Adhesome; PMID 11313349]
SDC4 (Syndecan-4) acts on [this gene product] [Adhesome, HPMR, Ramilowski2015, Wang; PMID 12509413]
SRC (Proto-oncogene tyrosine-protein kinase Src) activates [this gene product] [Adhesome, HPRD, PhosphoPoint, Wang, phosphoELM; PMID 11127814]
YES1 (Tyrosine-protein kinase Yes) acts on [this gene product] [HPRD, PhosphoPoint; PMID 11127814]
Signalling regulators without a cited paper, each activates [this gene product]: PRKCA, PRKCB [Wang]
AR (Androgen receptor) regulates transcription of [this gene product] [HTRIdb; PMID 20610535]
FOXP3 (Forkhead box protein P3) regulates transcription of [this gene product] [HTRIdb; PMID 20554955]
GLI1 (Transcription activator GLI1) represses transcription of [this gene product] [TFactS; PMID 19095649]
SKIL (Ski-like protein) represses transcription of [this gene product] [TRRUST, DoRothEA confidence D; PMID 20457602]
hsa-miR-29b targets the mRNA of [this gene product] [miRTarBase; PMID 19956414, 20971881, 25886595]
Binding partners, no direction known: ACTN2 [HPRD, SPIKE; PMID 10788519, 16713569]; FSTL3 [HPRD, Lit-BM-17; PMID 15574124]; GRB2 [Adhesome, HPRD, Wang; PMID 11127814]; IGFBP3 [BioGRID, HINT, HPRD, Lit-BM-17; PMID 11095942, 10849447]; ITGA5 [Adhesome, Wang; PMID 15242759]; PIK3R1 [HINT, HPRD; PMID 11313349, 25825872]; SH3D19 [HPRD, SPIKE; PMID 15280379]; SPRY1 [HuRI, IntAct; PMID 32296183]

Intercellular roles and location: adhesion, cell adhesion, cell surface, cell surface enzyme, cell surface ligand, ecm regulator, intracellular, plasma membrane, plasma membrane transmembrane, secreted, transmembrane, transmembrane predicted

Target: ADAM12
Identifier: O43184
Protein name: Disintegrin and metalloproteinase domain-containing protein 12